Peptidoglycan biosynthesis in Leptospira interrogans serogroup Icterohaemorrhagiae serovar copenhageni (strain Fiocruz L1-130)

Class: Cell wall biogenesis

Member: D-alanine--D-alanine ligase, gene ddl (LIC_11855), UniProt Q72R93, EC 6.3.2.4
  2 D-alanine + ATP = D-alanyl-D-alanine + ADP + phosphate + H(+) [RHEA:11224]
  Cofactors: Mg(2+), Mn(2+)
  Location: Cytoplasm
  Function: Cell wall formation.
  Evidence for the pathway: by sequence model
Member: Phospho-N-acetylmuramoyl-pentapeptide-transferase, gene mraY (LIC_11866), UniProt Q72R82, EC 2.7.8.13
  UDP-N-acetyl-alpha-D-muramoyl-L-alanyl-gamma-D-glutamyl-meso-2,6-diaminopimeloyl-D-alanyl-D-alanine + di-trans,octa-cis-undecaprenyl phosphate = di-trans,octa-cis-undecaprenyl diphospho-N-acetyl-alpha-D-muramoyl-L-alanyl-D-glutamyl-meso-2,6-diaminopimeloyl-D-alanyl-D-alanine + UMP [RHEA:28386]
  Cofactors: Mg(2+)
  Location: Cell inner membrane; Multi-pass membrane protein
  Evidence for the pathway: by sequence model
Member: UDP-N-acetylenolpyruvoylglucosamine reductase, gene murB (LIC_13138), UniProt Q72MQ5, EC 1.3.1.98
  UDP-N-acetyl-alpha-D-muramate + NADP(+) = UDP-N-acetyl-3-O-(1-carboxyvinyl)-alpha-D-glucosamine + NADPH + H(+) [RHEA:12248]
  Cofactors: FAD
  Location: Cytoplasm
  Function: Cell wall formation.
  Evidence for the pathway: by sequence model
Member: UDP-N-acetylmuramoylalanine--D-glutamate ligase, gene murD (LIC_12788), UniProt Q72NP4, EC 6.3.2.9
  UDP-N-acetyl-alpha-D-muramoyl-L-alanine + D-glutamate + ATP = UDP-N-acetyl-alpha-D-muramoyl-L-alanyl-D-glutamate + ADP + phosphate + H(+) [RHEA:16429]
  Location: Cytoplasm
  Evidence for the pathway: by sequence model
Member: UDP-N-acetylmuramoyl-L-alanyl-D-glutamate--2,6-diaminopimelate ligase, gene murE (LIC_11867), UniProt Q72R81, EC 6.3.2.13
  UDP-N-acetyl-alpha-D-muramoyl-L-alanyl-D-glutamate + meso-2,6-diaminopimelate + ATP = UDP-N-acetyl-alpha-D-muramoyl-L-alanyl-gamma-D-glutamyl-meso-2,6-diaminopimelate + ADP + phosphate + H(+) [RHEA:23676]
  Cofactors: Mg(2+)
  Location: Cytoplasm
  Evidence for the pathway: by sequence model
Member: UDP-N-acetylglucosamine--N-acetylmuramyl-(pentapeptide) pyrophosphoryl-undecaprenol N-acetylglucosamine transferase, gene murG (LIC_11864), UniProt Q72R84, EC 2.4.1.227
  di-trans,octa-cis-undecaprenyl diphospho-N-acetyl-alpha-D-muramoyl-L-alanyl-D-glutamyl-meso-2,6-diaminopimeloyl-D-alanyl-D-alanine + UDP-N-acetyl-alpha-D-glucosamine = di-trans,octa-cis-undecaprenyl diphospho-[N-acetyl-alpha-D-glucosaminyl-(1->4)]-N-acetyl-alpha-D-muramoyl-L-alanyl-D-glutamyl-meso-2,6-diaminopimeloyl-D-alanyl-D-alanine + UDP + H(+) [RHEA:31227]
  Location: Cell inner membrane; Peripheral membrane protein; Cytoplasmic side
  Evidence for the pathway: by sequence model
Member: Glutamate racemase, gene murI (LIC_11039), UniProt Q72TI2, EC 5.1.1.3
  L-glutamate = D-glutamate [RHEA:12813]
  Evidence for the pathway: by sequence model
